Reaction: Zeaxanthin <=> Thermozeaxanthin
KEGG reaction R07580

Equation:
Zeaxanthin <=> Thermozeaxanthin

Compounds:
- Zeaxanthin (C06098, C40H56O2)
- Thermozeaxanthin (C15983, C53H78O8(CH2)n)

Substrate-product pairs:
- Zeaxanthin / Thermozeaxanthin (RC00049)

Pathways:
- Carotenoid biosynthesis (map00906)
